BioModels MODEL2504120001: Merkt2024 - SEIR based model of SARS-CoV-2 variant spread and cross-immunity in Ethiopia (part 4 of 6)

Publication: doi:10.1038/s41467-024-47556-2

Spanning August 2020 to July 2022, this model reconstructs SARS-CoV-2 infection and reinfection dynamics across multiple variants — mainly wildtype, Alpha, Delta, and Omicron BA.4/5. It describes how each variant spread through the population, incorporating cross-immunity between variants. The model is calibrated using seroprevalence data, PCR positivity rates, and variant sequencing, providing insights into how prior infections shaped susceptibility to future waves.

482. exposure_3_7_6: R_3_7 => E_3_7_6
   modifiers: N_sum, I_6_sum
   rate = (1 - seas_frac + seas_frac * exp(sin(2 * pi * time / 365 + seas_shift)) / exp(1)) * (1 - s0 * s^3) * beta_6 * beta_5 * beta_2 * beta * I_6_sum / N_sum * R_3_7
483. exposure_3_7_7: R_3_7 => E_3_7_7
   modifiers: N_sum, I_7_sum
   rate = (1 - seas_frac + seas_frac * exp(sin(2 * pi * time / 365 + seas_shift)) / exp(1)) * (1 - s0 * s^1) * beta_7 * beta_6 * beta_5 * beta_2 * beta * I_7_sum / N_sum * R_3_7
484. exposure_3_7_v_7: R_3_7_v => E_3_7_v_7
   modifiers: N_sum, I_7_sum
   rate = (1 - seas_frac + seas_frac * exp(sin(2 * pi * time / 365 + seas_shift)) / exp(1)) * (1 - s0 * s^1) * beta_7 * beta_6 * beta_5 * beta_2 * beta * I_7_sum / N_sum * R_3_7_v
485. exposure_3_v_6: R_3_v => E_3_v_6
   modifiers: N_sum, I_6_sum
   rate = (1 - seas_frac + seas_frac * exp(sin(2 * pi * time / 365 + seas_shift)) / exp(1)) * (1 - s0 * s^4) * beta_6 * beta_5 * beta_2 * beta * I_6_sum / N_sum * R_3_v
486. exposure_3_v_6_7: R_3_v_6 => E_3_v_6_7
   modifiers: N_sum, I_7_sum
   rate = (1 - seas_frac + seas_frac * exp(sin(2 * pi * time / 365 + seas_shift)) / exp(1)) * (1 - s0 * s^2) * beta_7 * beta_6 * beta_5 * beta_2 * beta * I_7_sum / N_sum * R_3_v_6
487. exposure_3_v_7: R_3_v => E_3_v_7
   modifiers: N_sum, I_7_sum
   rate = (1 - seas_frac + seas_frac * exp(sin(2 * pi * time / 365 + seas_shift)) / exp(1)) * (1 - s0 * s^4) * beta_7 * beta_6 * beta_5 * beta_2 * beta * I_7_sum / N_sum * R_3_v
488. exposure_3_v_7_7: R_3_v_7 => E_3_v_7_7
   modifiers: N_sum, I_7_sum
   rate = (1 - seas_frac + seas_frac * exp(sin(2 * pi * time / 365 + seas_shift)) / exp(1)) * (1 - s0 * s^1) * beta_7 * beta_6 * beta_5 * beta_2 * beta * I_7_sum / N_sum * R_3_v_7
489. exposure_3_v_v_7: R_3_v_v => E_3_v_v_7
   modifiers: N_sum, I_7_sum
   rate = (1 - seas_frac + seas_frac * exp(sin(2 * pi * time / 365 + seas_shift)) / exp(1)) * (1 - s0 * s^4) * beta_7 * beta_6 * beta_5 * beta_2 * beta * I_7_sum / N_sum * R_3_v_v
490. incubation_3: E_3 => I_3
   rate = 1 / kappa_inv * E_3
491. incubation_3_2: E_3_2 => I_3_2
   rate = 1 / kappa_inv * E_3_2
492. incubation_3_2_6: E_3_2_6 => I_3_2_6
   rate = 1 / kappa_inv * E_3_2_6
493. incubation_3_2_6_7: E_3_2_6_7 => I_3_2_6_7
   rate = 1 / kappa_inv * E_3_2_6_7
494. incubation_3_2_7: E_3_2_7 => I_3_2_7
   rate = 1 / kappa_inv * E_3_2_7
495. incubation_3_2_7_7: E_3_2_7_7 => I_3_2_7_7
   rate = 1 / kappa_inv * E_3_2_7_7
496. incubation_3_2_v_7: E_3_2_v_7 => I_3_2_v_7
   rate = 1 / kappa_inv * E_3_2_v_7
497. incubation_3_3: E_3_3 => I_3_3
   rate = 1 / kappa_inv * E_3_3
498. incubation_3_3_6: E_3_3_6 => I_3_3_6
   rate = 1 / kappa_inv * E_3_3_6
499. incubation_3_3_6_7: E_3_3_6_7 => I_3_3_6_7
   rate = 1 / kappa_inv * E_3_3_6_7
500. incubation_3_3_7: E_3_3_7 => I_3_3_7
   rate = 1 / kappa_inv * E_3_3_7
501. incubation_3_3_7_7: E_3_3_7_7 => I_3_3_7_7
   rate = 1 / kappa_inv * E_3_3_7_7
502. incubation_3_3_v_7: E_3_3_v_7 => I_3_3_v_7
   rate = 1 / kappa_inv * E_3_3_v_7
503. incubation_3_4: E_3_4 => I_3_4
   rate = 1 / kappa_inv * E_3_4
504. incubation_3_4_6: E_3_4_6 => I_3_4_6
   rate = 1 / kappa_inv * E_3_4_6
505. incubation_3_4_6_7: E_3_4_6_7 => I_3_4_6_7
   rate = 1 / kappa_inv * E_3_4_6_7
506. incubation_3_4_7: E_3_4_7 => I_3_4_7
   rate = 1 / kappa_inv * E_3_4_7
507. incubation_3_4_7_7: E_3_4_7_7 => I_3_4_7_7
   rate = 1 / kappa_inv * E_3_4_7_7
508. incubation_3_4_v_7: E_3_4_v_7 => I_3_4_v_7
   rate = 1 / kappa_inv * E_3_4_v_7
509. incubation_3_5: E_3_5 => I_3_5
   rate = 1 / kappa_inv * E_3_5
510. incubation_3_5_6: E_3_5_6 => I_3_5_6
   rate = 1 / kappa_inv * E_3_5_6
511. incubation_3_5_6_7: E_3_5_6_7 => I_3_5_6_7
   rate = 1 / kappa_inv * E_3_5_6_7
512. incubation_3_5_7: E_3_5_7 => I_3_5_7
   rate = 1 / kappa_inv * E_3_5_7
513. incubation_3_5_7_7: E_3_5_7_7 => I_3_5_7_7
   rate = 1 / kappa_inv * E_3_5_7_7
514. incubation_3_5_v_7: E_3_5_v_7 => I_3_5_v_7
   rate = 1 / kappa_inv * E_3_5_v_7
515. incubation_3_6: E_3_6 => I_3_6
   rate = 1 / kappa_inv * E_3_6
516. incubation_3_6_6: E_3_6_6 => I_3_6_6
   rate = 1 / kappa_inv * E_3_6_6
517. incubation_3_6_7: E_3_6_7 => I_3_6_7
   rate = 1 / kappa_inv * E_3_6_7
518. incubation_3_6_v_7: E_3_6_v_7 => I_3_6_v_7
   rate = 1 / kappa_inv * E_3_6_v_7
519. incubation_3_7: E_3_7 => I_3_7
   rate = 1 / kappa_inv * E_3_7
520. incubation_3_7_6: E_3_7_6 => I_3_7_6
   rate = 1 / kappa_inv * E_3_7_6
521. incubation_3_7_7: E_3_7_7 => I_3_7_7
   rate = 1 / kappa_inv * E_3_7_7
522. incubation_3_7_v_7: E_3_7_v_7 => I_3_7_v_7
   rate = 1 / kappa_inv * E_3_7_v_7
523. incubation_3_v_6: E_3_v_6 => I_3_v_6
   rate = 1 / kappa_inv * E_3_v_6
524. incubation_3_v_6_7: E_3_v_6_7 => I_3_v_6_7
   rate = 1 / kappa_inv * E_3_v_6_7
525. incubation_3_v_7: E_3_v_7 => I_3_v_7
   rate = 1 / kappa_inv * E_3_v_7
526. incubation_3_v_7_7: E_3_v_7_7 => I_3_v_7_7
   rate = 1 / kappa_inv * E_3_v_7_7
527. incubation_3_v_v_7: E_3_v_v_7 => I_3_v_v_7
   rate = 1 / kappa_inv * E_3_v_v_7
528. recover_3: I_3 => R_3
   rate = 1 / gamma_inv * I_3
529. recover_3_2: I_3_2 => R_3_2
   rate = 1 / gamma_inv * I_3_2
530. recover_3_2_6: I_3_2_6 => R_3_2_6
   rate = 1 / gamma_inv * I_3_2_6
531. recover_3_2_6_7: I_3_2_6_7 => R_3_2_6_7
   rate = 1 / gamma_inv * I_3_2_6_7
532. recover_3_2_7: I_3_2_7 => R_3_2_7
   rate = 1 / gamma_inv * I_3_2_7
533. recover_3_2_7_7: I_3_2_7_7 => R_3_2_7_7
   rate = 1 / gamma_inv * I_3_2_7_7
534. recover_3_2_v_7: I_3_2_v_7 => R_3_2_v_7
   rate = 1 / gamma_inv * I_3_2_v_7
535. recover_3_3: I_3_3 => R_3_3
   rate = 1 / gamma_inv * I_3_3
536. recover_3_3_6: I_3_3_6 => R_3_3_6
   rate = 1 / gamma_inv * I_3_3_6
537. recover_3_3_6_7: I_3_3_6_7 => R_3_3_6_7
   rate = 1 / gamma_inv * I_3_3_6_7
538. recover_3_3_7: I_3_3_7 => R_3_3_7
   rate = 1 / gamma_inv * I_3_3_7
539. recover_3_3_7_7: I_3_3_7_7 => R_3_3_7_7
   rate = 1 / gamma_inv * I_3_3_7_7
540. recover_3_3_v_7: I_3_3_v_7 => R_3_3_v_7
   rate = 1 / gamma_inv * I_3_3_v_7
541. recover_3_4: I_3_4 => R_3_4
   rate = 1 / gamma_inv * I_3_4
542. recover_3_4_6: I_3_4_6 => R_3_4_6
   rate = 1 / gamma_inv * I_3_4_6
543. recover_3_4_6_7: I_3_4_6_7 => R_3_4_6_7
   rate = 1 / gamma_inv * I_3_4_6_7
544. recover_3_4_7: I_3_4_7 => R_3_4_7
   rate = 1 / gamma_inv * I_3_4_7
545. recover_3_4_7_7: I_3_4_7_7 => R_3_4_7_7
   rate = 1 / gamma_inv * I_3_4_7_7
546. recover_3_4_v_7: I_3_4_v_7 => R_3_4_v_7
   rate = 1 / gamma_inv * I_3_4_v_7
547. recover_3_5: I_3_5 => R_3_5
   rate = 1 / gamma_inv * I_3_5
548. recover_3_5_6: I_3_5_6 => R_3_5_6
   rate = 1 / gamma_inv * I_3_5_6
549. recover_3_5_6_7: I_3_5_6_7 => R_3_5_6_7
   rate = 1 / gamma_inv * I_3_5_6_7
550. recover_3_5_7: I_3_5_7 => R_3_5_7
   rate = 1 / gamma_inv * I_3_5_7
551. recover_3_5_7_7: I_3_5_7_7 => R_3_5_7_7
   rate = 1 / gamma_inv * I_3_5_7_7
552. recover_3_5_v_7: I_3_5_v_7 => R_3_5_v_7
   rate = 1 / gamma_inv * I_3_5_v_7
553. recover_3_6: I_3_6 => R_3_6
   rate = 1 / gamma_inv * I_3_6
554. recover_3_6_6: I_3_6_6 => R_3_6_6
   rate = 1 / gamma_inv * I_3_6_6
555. recover_3_6_7: I_3_6_7 => R_3_6_7
   rate = 1 / gamma_inv * I_3_6_7
556. recover_3_6_v_7: I_3_6_v_7 => R_3_6_v_7
   rate = 1 / gamma_inv * I_3_6_v_7
557. recover_3_7: I_3_7 => R_3_7
   rate = 1 / gamma_inv * I_3_7
558. recover_3_7_6: I_3_7_6 => R_3_7_6
   rate = 1 / gamma_inv * I_3_7_6
559. recover_3_7_7: I_3_7_7 => R_3_7_7
   rate = 1 / gamma_inv * I_3_7_7
560. recover_3_7_v_7: I_3_7_v_7 => R_3_7_v_7
   rate = 1 / gamma_inv * I_3_7_v_7
561. recover_3_v_6: I_3_v_6 => R_3_v_6
   rate = 1 / gamma_inv * I_3_v_6
562. recover_3_v_6_7: I_3_v_6_7 => R_3_v_6_7
   rate = 1 / gamma_inv * I_3_v_6_7
563. recover_3_v_7: I_3_v_7 => R_3_v_7
   rate = 1 / gamma_inv * I_3_v_7
564. recover_3_v_7_7: I_3_v_7_7 => R_3_v_7_7
   rate = 1 / gamma_inv * I_3_v_7_7
565. recover_3_v_v_7: I_3_v_v_7 => R_3_v_v_7
   rate = 1 / gamma_inv * I_3_v_v_7
566. vaccination_R_4: R_4 => R_4_v
   rate = vacc1 * R_4
567. vaccination_R_4_2: R_4_2 => R_4_2_v
   rate = vacc1 * R_4_2
568. vaccination_R_4_3: R_4_3 => R_4_3_v
   rate = vacc1 * R_4_3
569. vaccination_R_4_4: R_4_4 => R_4_4_v
   rate = vacc1 * R_4_4
570. vaccination_R_4_5: R_4_5 => R_4_5_v
   rate = vacc1 * R_4_5
571. vaccination_R_4_6: R_4_6 => R_4_6_v
   rate = vacc1 * R_4_6
572. vaccination_R_4_7: R_4_7 => R_4_7_v
   rate = vacc1 * R_4_7
573. vaccination_R_4_v: R_4_v => R_4_v_v
   rate = vacc2 * R_4_v
574. exposure_4: Sus => E_4
   modifiers: N_sum, I_4_sum
   rate = (1 - seas_frac + seas_frac * exp(sin(2 * pi * time / 365 + seas_shift)) / exp(1)) * beta_4 * beta_2 * beta * I_4_sum / N_sum * Sus
575. exposure_4_2: R_4 => E_4_2
   modifiers: N_sum, I_2_sum
   rate = (1 - seas_frac + seas_frac * exp(sin(2 * pi * time / 365 + seas_shift)) / exp(1)) * (1 - s0 * s^3) * beta_2 * beta * I_2_sum / N_sum * R_4
576. exposure_4_2_6: R_4_2 => E_4_2_6
   modifiers: N_sum, I_6_sum
   rate = (1 - seas_frac + seas_frac * exp(sin(2 * pi * time / 365 + seas_shift)) / exp(1)) * (1 - s0 * s^2) * beta_6 * beta_5 * beta_2 * beta * I_6_sum / N_sum * R_4_2
577. exposure_4_2_6_7: R_4_2_6 => E_4_2_6_7
   modifiers: N_sum, I_7_sum
   rate = (1 - seas_frac + seas_frac * exp(sin(2 * pi * time / 365 + seas_shift)) / exp(1)) * (1 - s0 * s^3) * beta_7 * beta_6 * beta_5 * beta_2 * beta * I_7_sum / N_sum * R_4_2_6
578. exposure_4_2_7: R_4_2 => E_4_2_7
   modifiers: N_sum, I_7_sum
   rate = (1 - seas_frac + seas_frac * exp(sin(2 * pi * time / 365 + seas_shift)) / exp(1)) * (1 - s0 * s^4) * beta_7 * beta_6 * beta_5 * beta_2 * beta * I_7_sum / N_sum * R_4_2
579. exposure_4_2_7_7: R_4_2_7 => E_4_2_7_7
   modifiers: N_sum, I_7_sum
   rate = (1 - seas_frac + seas_frac * exp(sin(2 * pi * time / 365 + seas_shift)) / exp(1)) * (1 - s0 * s^1) * beta_7 * beta_6 * beta_5 * beta_2 * beta * I_7_sum / N_sum * R_4_2_7
580. exposure_4_2_v_7: R_4_2_v => E_4_2_v_7
   modifiers: N_sum, I_7_sum
   rate = (1 - seas_frac + seas_frac * exp(sin(2 * pi * time / 365 + seas_shift)) / exp(1)) * (1 - s0 * s^4) * beta_7 * beta_6 * beta_5 * beta_2 * beta * I_7_sum / N_sum * R_4_2_v
581. exposure_4_3: R_4 => E_4_3
   modifiers: N_sum, I_3_sum
   rate = (1 - seas_frac + seas_frac * exp(sin(2 * pi * time / 365 + seas_shift)) / exp(1)) * (1 - s0 * s^2) * beta_3 * beta * I_3_sum / N_sum * R_4
582. exposure_4_3_6: R_4_3 => E_4_3_6
   modifiers: N_sum, I_6_sum
   rate = (1 - seas_frac + seas_frac * exp(sin(2 * pi * time / 365 + seas_shift)) / exp(1)) * (1 - s0 * s^4) * beta_6 * beta_5 * beta_2 * beta * I_6_sum / N_sum * R_4_3
583. exposure_4_3_6_7: R_4_3_6 => E_4_3_6_7
   modifiers: N_sum, I_7_sum
   rate = (1 - seas_frac + seas_frac * exp(sin(2 * pi * time / 365 + seas_shift)) / exp(1)) * (1 - s0 * s^2) * beta_7 * beta_6 * beta_5 * beta_2 * beta * I_7_sum / N_sum * R_4_3_6
584. exposure_4_3_7: R_4_3 => E_4_3_7
   modifiers: N_sum, I_7_sum
   rate = (1 - seas_frac + seas_frac * exp(sin(2 * pi * time / 365 + seas_shift)) / exp(1)) * (1 - s0 * s^4) * beta_7 * beta_6 * beta_5 * beta_2 * beta * I_7_sum / N_sum * R_4_3
585. exposure_4_3_7_7: R_4_3_7 => E_4_3_7_7
   modifiers: N_sum, I_7_sum
   rate = (1 - seas_frac + seas_frac * exp(sin(2 * pi * time / 365 + seas_shift)) / exp(1)) * (1 - s0 * s^1) * beta_7 * beta_6 * beta_5 * beta_2 * beta * I_7_sum / N_sum * R_4_3_7
586. exposure_4_3_v_7: R_4_3_v => E_4_3_v_7
   modifiers: N_sum, I_7_sum
   rate = (1 - seas_frac + seas_frac * exp(sin(2 * pi * time / 365 + seas_shift)) / exp(1)) * (1 - s0 * s^4) * beta_7 * beta_6 * beta_5 * beta_2 * beta * I_7_sum / N_sum * R_4_3_v
587. exposure_4_4: R_4 => E_4_4
   modifiers: N_sum, I_4_sum
   rate = (1 - seas_frac + seas_frac * exp(sin(2 * pi * time / 365 + seas_shift)) / exp(1)) * (1 - s0 * s^0) * beta_4 * beta_2 * beta * I_4_sum / N_sum * R_4
588. exposure_4_4_6: R_4_4 => E_4_4_6
   modifiers: N_sum, I_6_sum
   rate = (1 - seas_frac + seas_frac * exp(sin(2 * pi * time / 365 + seas_shift)) / exp(1)) * (1 - s0 * s^4) * beta_6 * beta_5 * beta_2 * beta * I_6_sum / N_sum * R_4_4
589. exposure_4_4_6_7: R_4_4_6 => E_4_4_6_7
   modifiers: N_sum, I_7_sum
   rate = (1 - seas_frac + seas_frac * exp(sin(2 * pi * time / 365 + seas_shift)) / exp(1)) * (1 - s0 * s^3) * beta_7 * beta_6 * beta_5 * beta_2 * beta * I_7_sum / N_sum * R_4_4_6
590. exposure_4_4_7: R_4_4 => E_4_4_7
   modifiers: N_sum, I_7_sum
   rate = (1 - seas_frac + seas_frac * exp(sin(2 * pi * time / 365 + seas_shift)) / exp(1)) * (1 - s0 * s^6) * beta_7 * beta_6 * beta_5 * beta_2 * beta * I_7_sum / N_sum * R_4_4
591. exposure_4_4_7_7: R_4_4_7 => E_4_4_7_7
   modifiers: N_sum, I_7_sum
   rate = (1 - seas_frac + seas_frac * exp(sin(2 * pi * time / 365 + seas_shift)) / exp(1)) * (1 - s0 * s^1) * beta_7 * beta_6 * beta_5 * beta_2 * beta * I_7_sum / N_sum * R_4_4_7
592. exposure_4_4_v_7: R_4_4_v => E_4_4_v_7
   modifiers: N_sum, I_7_sum
   rate = (1 - seas_frac + seas_frac * exp(sin(2 * pi * time / 365 + seas_shift)) / exp(1)) * (1 - s0 * s^6) * beta_7 * beta_6 * beta_5 * beta_2 * beta * I_7_sum / N_sum * R_4_4_v
593. exposure_4_5: R_4 => E_4_5
   modifiers: N_sum, I_5_sum
   rate = (1 - seas_frac + seas_frac * exp(sin(2 * pi * time / 365 + seas_shift)) / exp(1)) * (1 - s0 * s^3) * beta_5 * beta_2 * beta * I_5_sum / N_sum * R_4
594. exposure_4_5_6: R_4_5 => E_4_5_6
   modifiers: N_sum, I_6_sum
   rate = (1 - seas_frac + seas_frac * exp(sin(2 * pi * time / 365 + seas_shift)) / exp(1)) * (1 - s0 * s^6) * beta_6 * beta_5 * beta_2 * beta * I_6_sum / N_sum * R_4_5
595. exposure_4_5_6_7: R_4_5_6 => E_4_5_6_7
   modifiers: N_sum, I_7_sum
   rate = (1 - seas_frac + seas_frac * exp(sin(2 * pi * time / 365 + seas_shift)) / exp(1)) * (1 - s0 * s^3) * beta_7 * beta_6 * beta_5 * beta_2 * beta * I_7_sum / N_sum * R_4_5_6
596. exposure_4_5_7: R_4_5 => E_4_5_7
   modifiers: N_sum, I_7_sum
   rate = (1 - seas_frac + seas_frac * exp(sin(2 * pi * time / 365 + seas_shift)) / exp(1)) * (1 - s0 * s^6) * beta_7 * beta_6 * beta_5 * beta_2 * beta * I_7_sum / N_sum * R_4_5
597. exposure_4_5_7_7: R_4_5_7 => E_4_5_7_7
   modifiers: N_sum, I_7_sum
   rate = (1 - seas_frac + seas_frac * exp(sin(2 * pi * time / 365 + seas_shift)) / exp(1)) * (1 - s0 * s^2) * beta_7 * beta_6 * beta_5 * beta_2 * beta * I_7_sum / N_sum * R_4_5_7
598. exposure_4_5_v_7: R_4_5_v => E_4_5_v_7
   modifiers: N_sum, I_7_sum
   rate = (1 - seas_frac + seas_frac * exp(sin(2 * pi * time / 365 + seas_shift)) / exp(1)) * (1 - s0 * s^6) * beta_7 * beta_6 * beta_5 * beta_2 * beta * I_7_sum / N_sum * R_4_5_v
599. exposure_4_6: R_4 => E_4_6
   modifiers: N_sum, I_6_sum
   rate = (1 - seas_frac + seas_frac * exp(sin(2 * pi * time / 365 + seas_shift)) / exp(1)) * (1 - s0 * s^4) * beta_6 * beta_5 * beta_2 * beta * I_6_sum / N_sum * R_4
600. exposure_4_6_6: R_4_6 => E_4_6_6
   modifiers: N_sum, I_6_sum
   rate = (1 - seas_frac + seas_frac * exp(sin(2 * pi * time / 365 + seas_shift)) / exp(1)) * (1 - s0 * s^1) * beta_6 * beta_5 * beta_2 * beta * I_6_sum / N_sum * R_4_6
601. exposure_4_6_7: R_4_6 => E_4_6_7
   modifiers: N_sum, I_7_sum
   rate = (1 - seas_frac + seas_frac * exp(sin(2 * pi * time / 365 + seas_shift)) / exp(1)) * (1 - s0 * s^3) * beta_7 * beta_6 * beta_5 * beta_2 * beta * I_7_sum / N_sum * R_4_6
602. exposure_4_6_v_7: R_4_6_v => E_4_6_v_7
   modifiers: N_sum, I_7_sum
   rate = (1 - seas_frac + seas_frac * exp(sin(2 * pi * time / 365 + seas_shift)) / exp(1)) * (1 - s0 * s^3) * beta_7 * beta_6 * beta_5 * beta_2 * beta * I_7_sum / N_sum * R_4_6_v
603. exposure_4_7: R_4 => E_4_7
   modifiers: N_sum, I_7_sum
   rate = (1 - seas_frac + seas_frac * exp(sin(2 * pi * time / 365 + seas_shift)) / exp(1)) * (1 - s0 * s^6) * beta_7 * beta_6 * beta_5 * beta_2 * beta * I_7_sum / N_sum * R_4
604. exposure_4_7_6: R_4_7 => E_4_7_6
   modifiers: N_sum, I_6_sum
   rate = (1 - seas_frac + seas_frac * exp(sin(2 * pi * time / 365 + seas_shift)) / exp(1)) * (1 - s0 * s^3) * beta_6 * beta_5 * beta_2 * beta * I_6_sum / N_sum * R_4_7
605. exposure_4_7_7: R_4_7 => E_4_7_7
   modifiers: N_sum, I_7_sum
   rate = (1 - seas_frac + seas_frac * exp(sin(2 * pi * time / 365 + seas_shift)) / exp(1)) * (1 - s0 * s^1) * beta_7 * beta_6 * beta_5 * beta_2 * beta * I_7_sum / N_sum * R_4_7
606. exposure_4_7_v_7: R_4_7_v => E_4_7_v_7
   modifiers: N_sum, I_7_sum
   rate = (1 - seas_frac + seas_frac * exp(sin(2 * pi * time / 365 + seas_shift)) / exp(1)) * (1 - s0 * s^1) * beta_7 * beta_6 * beta_5 * beta_2 * beta * I_7_sum / N_sum * R_4_7_v
607. exposure_4_v_6: R_4_v => E_4_v_6
   modifiers: N_sum, I_6_sum
   rate = (1 - seas_frac + seas_frac * exp(sin(2 * pi * time / 365 + seas_shift)) / exp(1)) * (1 - s0 * s^4) * beta_6 * beta_5 * beta_2 * beta * I_6_sum / N_sum * R_4_v
608. exposure_4_v_6_7: R_4_v_6 => E_4_v_6_7
   modifiers: N_sum, I_7_sum
   rate = (1 - seas_frac + seas_frac * exp(sin(2 * pi * time / 365 + seas_shift)) / exp(1)) * (1 - s0 * s^3) * beta_7 * beta_6 * beta_5 * beta_2 * beta * I_7_sum / N_sum * R_4_v_6
609. exposure_4_v_7: R_4_v => E_4_v_7
   modifiers: N_sum, I_7_sum
   rate = (1 - seas_frac + seas_frac * exp(sin(2 * pi * time / 365 + seas_shift)) / exp(1)) * (1 - s0 * s^6) * beta_7 * beta_6 * beta_5 * beta_2 * beta * I_7_sum / N_sum * R_4_v
610. exposure_4_v_7_7: R_4_v_7 => E_4_v_7_7
   modifiers: N_sum, I_7_sum
   rate = (1 - seas_frac + seas_frac * exp(sin(2 * pi * time / 365 + seas_shift)) / exp(1)) * (1 - s0 * s^1) * beta_7 * beta_6 * beta_5 * beta_2 * beta * I_7_sum / N_sum * R_4_v_7
611. exposure_4_v_v_7: R_4_v_v => E_4_v_v_7
   modifiers: N_sum, I_7_sum
   rate = (1 - seas_frac + seas_frac * exp(sin(2 * pi * time / 365 + seas_shift)) / exp(1)) * (1 - s0 * s^6) * beta_7 * beta_6 * beta_5 * beta_2 * beta * I_7_sum / N_sum * R_4_v_v
612. incubation_4: E_4 => I_4
   rate = 1 / kappa_inv * E_4
613. incubation_4_2: E_4_2 => I_4_2
   rate = 1 / kappa_inv * E_4_2
614. incubation_4_2_6: E_4_2_6 => I_4_2_6
   rate = 1 / kappa_inv * E_4_2_6
615. incubation_4_2_6_7: E_4_2_6_7 => I_4_2_6_7
   rate = 1 / kappa_inv * E_4_2_6_7
616. incubation_4_2_7: E_4_2_7 => I_4_2_7
   rate = 1 / kappa_inv * E_4_2_7
617. incubation_4_2_7_7: E_4_2_7_7 => I_4_2_7_7
   rate = 1 / kappa_inv * E_4_2_7_7
618. incubation_4_2_v_7: E_4_2_v_7 => I_4_2_v_7
   rate = 1 / kappa_inv * E_4_2_v_7
619. incubation_4_3: E_4_3 => I_4_3
   rate = 1 / kappa_inv * E_4_3
620. incubation_4_3_6: E_4_3_6 => I_4_3_6
   rate = 1 / kappa_inv * E_4_3_6
621. incubation_4_3_6_7: E_4_3_6_7 => I_4_3_6_7
   rate = 1 / kappa_inv * E_4_3_6_7
622. incubation_4_3_7: E_4_3_7 => I_4_3_7
   rate = 1 / kappa_inv * E_4_3_7
623. incubation_4_3_7_7: E_4_3_7_7 => I_4_3_7_7
   rate = 1 / kappa_inv * E_4_3_7_7
624. incubation_4_3_v_7: E_4_3_v_7 => I_4_3_v_7
   rate = 1 / kappa_inv * E_4_3_v_7
625. incubation_4_4: E_4_4 => I_4_4
   rate = 1 / kappa_inv * E_4_4
626. incubation_4_4_6: E_4_4_6 => I_4_4_6
   rate = 1 / kappa_inv * E_4_4_6
627. incubation_4_4_6_7: E_4_4_6_7 => I_4_4_6_7
   rate = 1 / kappa_inv * E_4_4_6_7
628. incubation_4_4_7: E_4_4_7 => I_4_4_7
   rate = 1 / kappa_inv * E_4_4_7
629. incubation_4_4_7_7: E_4_4_7_7 => I_4_4_7_7
   rate = 1 / kappa_inv * E_4_4_7_7
630. incubation_4_4_v_7: E_4_4_v_7 => I_4_4_v_7
   rate = 1 / kappa_inv * E_4_4_v_7
631. incubation_4_5: E_4_5 => I_4_5
   rate = 1 / kappa_inv * E_4_5
632. incubation_4_5_6: E_4_5_6 => I_4_5_6
   rate = 1 / kappa_inv * E_4_5_6
633. incubation_4_5_6_7: E_4_5_6_7 => I_4_5_6_7
   rate = 1 / kappa_inv * E_4_5_6_7
634. incubation_4_5_7: E_4_5_7 => I_4_5_7
   rate = 1 / kappa_inv * E_4_5_7
635. incubation_4_5_7_7: E_4_5_7_7 => I_4_5_7_7
   rate = 1 / kappa_inv * E_4_5_7_7
636. incubation_4_5_v_7: E_4_5_v_7 => I_4_5_v_7
   rate = 1 / kappa_inv * E_4_5_v_7
637. incubation_4_6: E_4_6 => I_4_6
   rate = 1 / kappa_inv * E_4_6
638. incubation_4_6_6: E_4_6_6 => I_4_6_6
   rate = 1 / kappa_inv * E_4_6_6
639. incubation_4_6_7: E_4_6_7 => I_4_6_7
   rate = 1 / kappa_inv * E_4_6_7
640. incubation_4_6_v_7: E_4_6_v_7 => I_4_6_v_7
   rate = 1 / kappa_inv * E_4_6_v_7
641. incubation_4_7: E_4_7 => I_4_7
   rate = 1 / kappa_inv * E_4_7
642. incubation_4_7_6: E_4_7_6 => I_4_7_6
   rate = 1 / kappa_inv * E_4_7_6
643. incubation_4_7_7: E_4_7_7 => I_4_7_7
   rate = 1 / kappa_inv * E_4_7_7
644. incubation_4_7_v_7: E_4_7_v_7 => I_4_7_v_7
   rate = 1 / kappa_inv * E_4_7_v_7
645. incubation_4_v_6: E_4_v_6 => I_4_v_6
   rate = 1 / kappa_inv * E_4_v_6
646. incubation_4_v_6_7: E_4_v_6_7 => I_4_v_6_7
   rate = 1 / kappa_inv * E_4_v_6_7
647. incubation_4_v_7: E_4_v_7 => I_4_v_7
   rate = 1 / kappa_inv * E_4_v_7
648. incubation_4_v_7_7: E_4_v_7_7 => I_4_v_7_7
   rate = 1 / kappa_inv * E_4_v_7_7
649. incubation_4_v_v_7: E_4_v_v_7 => I_4_v_v_7
   rate = 1 / kappa_inv * E_4_v_v_7
650. recover_4: I_4 => R_4
   rate = 1 / gamma_inv * I_4
651. recover_4_2: I_4_2 => R_4_2
   rate = 1 / gamma_inv * I_4_2
652. recover_4_2_6: I_4_2_6 => R_4_2_6
   rate = 1 / gamma_inv * I_4_2_6
653. recover_4_2_6_7: I_4_2_6_7 => R_4_2_6_7
   rate = 1 / gamma_inv * I_4_2_6_7
654. recover_4_2_7: I_4_2_7 => R_4_2_7
   rate = 1 / gamma_inv * I_4_2_7
655. recover_4_2_7_7: I_4_2_7_7 => R_4_2_7_7
   rate = 1 / gamma_inv * I_4_2_7_7
656. recover_4_2_v_7: I_4_2_v_7 => R_4_2_v_7
   rate = 1 / gamma_inv * I_4_2_v_7
657. recover_4_3: I_4_3 => R_4_3
   rate = 1 / gamma_inv * I_4_3
658. recover_4_3_6: I_4_3_6 => R_4_3_6
   rate = 1 / gamma_inv * I_4_3_6
659. recover_4_3_6_7: I_4_3_6_7 => R_4_3_6_7
   rate = 1 / gamma_inv * I_4_3_6_7
660. recover_4_3_7: I_4_3_7 => R_4_3_7
   rate = 1 / gamma_inv * I_4_3_7
661. recover_4_3_7_7: I_4_3_7_7 => R_4_3_7_7
   rate = 1 / gamma_inv * I_4_3_7_7
662. recover_4_3_v_7: I_4_3_v_7 => R_4_3_v_7
   rate = 1 / gamma_inv * I_4_3_v_7
663. recover_4_4: I_4_4 => R_4_4
   rate = 1 / gamma_inv * I_4_4
664. recover_4_4_6: I_4_4_6 => R_4_4_6
   rate = 1 / gamma_inv * I_4_4_6
665. recover_4_4_6_7: I_4_4_6_7 => R_4_4_6_7
   rate = 1 / gamma_inv * I_4_4_6_7
666. recover_4_4_7: I_4_4_7 => R_4_4_7
   rate = 1 / gamma_inv * I_4_4_7
667. recover_4_4_7_7: I_4_4_7_7 => R_4_4_7_7
   rate = 1 / gamma_inv * I_4_4_7_7
668. recover_4_4_v_7: I_4_4_v_7 => R_4_4_v_7
   rate = 1 / gamma_inv * I_4_4_v_7
669. recover_4_5: I_4_5 => R_4_5
   rate = 1 / gamma_inv * I_4_5
670. recover_4_5_6: I_4_5_6 => R_4_5_6
   rate = 1 / gamma_inv * I_4_5_6
671. recover_4_5_6_7: I_4_5_6_7 => R_4_5_6_7
   rate = 1 / gamma_inv * I_4_5_6_7
672. recover_4_5_7: I_4_5_7 => R_4_5_7
   rate = 1 / gamma_inv * I_4_5_7
673. recover_4_5_7_7: I_4_5_7_7 => R_4_5_7_7
   rate = 1 / gamma_inv * I_4_5_7_7
674. recover_4_5_v_7: I_4_5_v_7 => R_4_5_v_7
   rate = 1 / gamma_inv * I_4_5_v_7
675. recover_4_6: I_4_6 => R_4_6
   rate = 1 / gamma_inv * I_4_6
676. recover_4_6_6: I_4_6_6 => R_4_6_6
   rate = 1 / gamma_inv * I_4_6_6
677. recover_4_6_7: I_4_6_7 => R_4_6_7
   rate = 1 / gamma_inv * I_4_6_7
678. recover_4_6_v_7: I_4_6_v_7 => R_4_6_v_7
   rate = 1 / gamma_inv * I_4_6_v_7
679. recover_4_7: I_4_7 => R_4_7
   rate = 1 / gamma_inv * I_4_7
680. recover_4_7_6: I_4_7_6 => R_4_7_6
   rate = 1 / gamma_inv * I_4_7_6
681. recover_4_7_7: I_4_7_7 => R_4_7_7
   rate = 1 / gamma_inv * I_4_7_7
682. recover_4_7_v_7: I_4_7_v_7 => R_4_7_v_7
   rate = 1 / gamma_inv * I_4_7_v_7
683. recover_4_v_6: I_4_v_6 => R_4_v_6
   rate = 1 / gamma_inv * I_4_v_6
684. recover_4_v_6_7: I_4_v_6_7 => R_4_v_6_7
   rate = 1 / gamma_inv * I_4_v_6_7
685. recover_4_v_7: I_4_v_7 => R_4_v_7
   rate = 1 / gamma_inv * I_4_v_7
686. recover_4_v_7_7: I_4_v_7_7 => R_4_v_7_7
   rate = 1 / gamma_inv * I_4_v_7_7
687. recover_4_v_v_7: I_4_v_v_7 => R_4_v_v_7
   rate = 1 / gamma_inv * I_4_v_v_7
688. vaccination_R_5: R_5 => R_5_v
   rate = vacc1 * R_5
689. vaccination_R_5_5: R_5_5 => R_5_5_v
   rate = vacc1 * R_5_5
690. vaccination_R_5_6: R_5_6 => R_5_6_v
   rate = vacc1 * R_5_6
691. vaccination_R_5_7: R_5_7 => R_5_7_v
   rate = vacc1 * R_5_7
692. vaccination_R_5_v: R_5_v => R_5_v_v
   rate = vacc2 * R_5_v
693. exposure_5: Sus => E_5
   modifiers: N_sum, I_5_sum
   rate = (1 - seas_frac + seas_frac * exp(sin(2 * pi * time / 365 + seas_shift)) / exp(1)) * beta_5 * beta_2 * beta * I_5_sum / N_sum * Sus
694. exposure_5_5: R_5 => E_5_5
   modifiers: N_sum, I_5_sum
   rate = (1 - seas_frac + seas_frac * exp(sin(2 * pi * time / 365 + seas_shift)) / exp(1)) * (1 - s0 * s^0) * beta_5 * beta_2 * beta * I_5_sum / N_sum * R_5
695. exposure_5_5_6: R_5_5 => E_5_5_6
   modifiers: N_sum, I_6_sum
   rate = (1 - seas_frac + seas_frac * exp(sin(2 * pi * time / 365 + seas_shift)) / exp(1)) * (1 - s0 * s^5) * beta_6 * beta_5 * beta_2 * beta * I_6_sum / N_sum * R_5_5
696. exposure_5_5_6_7: R_5_5_6 => E_5_5_6_7
   modifiers: N_sum, I_7_sum
   rate = (1 - seas_frac + seas_frac * exp(sin(2 * pi * time / 365 + seas_shift)) / exp(1)) * (1 - s0 * s^2) * beta_7 * beta_6 * beta_5 * beta_2 * beta * I_7_sum / N_sum * R_5_5_6
697. exposure_5_5_7: R_5_5 => E_5_5_7
   modifiers: N_sum, I_7_sum
   rate = (1 - seas_frac + seas_frac * exp(sin(2 * pi * time / 365 + seas_shift)) / exp(1)) * (1 - s0 * s^5) * beta_7 * beta_6 * beta_5 * beta_2 * beta * I_7_sum / N_sum * R_5_5
698. exposure_5_5_7_7: R_5_5_7 => E_5_5_7_7
   modifiers: N_sum, I_7_sum
   rate = (1 - seas_frac + seas_frac * exp(sin(2 * pi * time / 365 + seas_shift)) / exp(1)) * (1 - s0 * s^1) * beta_7 * beta_6 * beta_5 * beta_2 * beta * I_7_sum / N_sum * R_5_5_7
699. exposure_5_5_v_7: R_5_5_v => E_5_5_v_7
   modifiers: N_sum, I_7_sum
   rate = (1 - seas_frac + seas_frac * exp(sin(2 * pi * time / 365 + seas_shift)) / exp(1)) * (1 - s0 * s^5) * beta_7 * beta_6 * beta_5 * beta_2 * beta * I_7_sum / N_sum * R_5_5_v
700. exposure_5_6: R_5 => E_5_6
   modifiers: N_sum, I_6_sum
   rate = (1 - seas_frac + seas_frac * exp(sin(2 * pi * time / 365 + seas_shift)) / exp(1)) * (1 - s0 * s^5) * beta_6 * beta_5 * beta_2 * beta * I_6_sum / N_sum * R_5
701. exposure_5_6_6: R_5_6 => E_5_6_6
   modifiers: N_sum, I_6_sum
   rate = (1 - seas_frac + seas_frac * exp(sin(2 * pi * time / 365 + seas_shift)) / exp(1)) * (1 - s0 * s^2) * beta_6 * beta_5 * beta_2 * beta * I_6_sum / N_sum * R_5_6
702. exposure_5_6_7: R_5_6 => E_5_6_7
   modifiers: N_sum, I_7_sum
   rate = (1 - seas_frac + seas_frac * exp(sin(2 * pi * time / 365 + seas_shift)) / exp(1)) * (1 - s0 * s^2) * beta_7 * beta_6 * beta_5 * beta_2 * beta * I_7_sum / N_sum * R_5_6
703. exposure_5_6_v_7: R_5_6_v => E_5_6_v_7
   modifiers: N_sum, I_7_sum
   rate = (1 - seas_frac + seas_frac * exp(sin(2 * pi * time / 365 + seas_shift)) / exp(1)) * (1 - s0 * s^2) * beta_7 * beta_6 * beta_5 * beta_2 * beta * I_7_sum / N_sum * R_5_6_v
704. exposure_5_7: R_5 => E_5_7
   modifiers: N_sum, I_7_sum
   rate = (1 - seas_frac + seas_frac * exp(sin(2 * pi * time / 365 + seas_shift)) / exp(1)) * (1 - s0 * s^5) * beta_7 * beta_6 * beta_5 * beta_2 * beta * I_7_sum / N_sum * R_5
705. exposure_5_7_6: R_5_7 => E_5_7_6
   modifiers: N_sum, I_6_sum
   rate = (1 - seas_frac + seas_frac * exp(sin(2 * pi * time / 365 + seas_shift)) / exp(1)) * (1 - s0 * s^3) * beta_6 * beta_5 * beta_2 * beta * I_6_sum / N_sum * R_5_7
706. exposure_5_7_7: R_5_7 => E_5_7_7
   modifiers: N_sum, I_7_sum
   rate = (1 - seas_frac + seas_frac * exp(sin(2 * pi * time / 365 + seas_shift)) / exp(1)) * (1 - s0 * s^1) * beta_7 * beta_6 * beta_5 * beta_2 * beta * I_7_sum / N_sum * R_5_7
707. exposure_5_7_v_7: R_5_7_v => E_5_7_v_7
   modifiers: N_sum, I_7_sum
   rate = (1 - seas_frac + seas_frac * exp(sin(2 * pi * time / 365 + seas_shift)) / exp(1)) * (1 - s0 * s^1) * beta_7 * beta_6 * beta_5 * beta_2 * beta * I_7_sum / N_sum * R_5_7_v
708. exposure_5_v_6: R_5_v => E_5_v_6
   modifiers: N_sum, I_6_sum
   rate = (1 - seas_frac + seas_frac * exp(sin(2 * pi * time / 365 + seas_shift)) / exp(1)) * (1 - s0 * s^5) * beta_6 * beta_5 * beta_2 * beta * I_6_sum / N_sum * R_5_v
709. exposure_5_v_6_7: R_5_v_6 => E_5_v_6_7
   modifiers: N_sum, I_7_sum
   rate = (1 - seas_frac + seas_frac * exp(sin(2 * pi * time / 365 + seas_shift)) / exp(1)) * (1 - s0 * s^2) * beta_7 * beta_6 * beta_5 * beta_2 * beta * I_7_sum / N_sum * R_5_v_6
710. exposure_5_v_7: R_5_v => E_5_v_7
   modifiers: N_sum, I_7_sum
   rate = (1 - seas_frac + seas_frac * exp(sin(2 * pi * time / 365 + seas_shift)) / exp(1)) * (1 - s0 * s^5) * beta_7 * beta_6 * beta_5 * beta_2 * beta * I_7_sum / N_sum * R_5_v
711. exposure_5_v_7_7: R_5_v_7 => E_5_v_7_7
   modifiers: N_sum, I_7_sum
   rate = (1 - seas_frac + seas_frac * exp(sin(2 * pi * time / 365 + seas_shift)) / exp(1)) * (1 - s0 * s^1) * beta_7 * beta_6 * beta_5 * beta_2 * beta * I_7_sum / N_sum * R_5_v_7